Protein-with-sequence-SGFRK-NH2 (cpd27985) in ModelSEED biochemistry

Synonyms: a protein with sequence SGFRK-NH2

MetaCyc Protein-with-sequence-SGFRK-NH2

Formed in:
- Protein-with-sequence-TSAVLQSGFRK-NH2 <=> Protein-with-sequence-SGFRK-NH2 + Protein-with-sequence-TSAVLQ (rxn21428, EC 3.4.22.69)
- H2O + Protein-with-sequence-TSAVLQSGFRK-NH2 <=> Protein-with-sequence-SGFRK-NH2 + Protein-with-sequence-TSAVLQ (rxn47098)